Linoleate + Oxygen + NADPH + H+ <=> 9(10)-EpOME + NADP+ + H2O
KEGG reaction R07055

## Equation
Linoleate + Oxygen + NADPH + H+ <=> 9(10)-EpOME + NADP+ + H2O

## Compounds
* H2O (C00001, H2O)
* NADPH (C00005, C21H30N7O17P3)
* NADP+ (C00006, C21H29N7O17P3)
* Oxygen (C00007, O2)
* H+ (C00080, H)
* Linoleate (C01595, C18H32O2)
* 9(10)-EpOME (C14825, C18H32O3)

## Substrate-product pairs
* NADPH / NADP+ (RC00001)
* Linoleate / 9(10)-EpOME (RC01711)

## Pathways
* Linoleic acid metabolism (map00591)
* Metabolic pathways (map01100)

## Enzymes
* unspecific monooxygenase (EC 1.14.14.1)
* (EC 1.14.14.-)

## Orthologs
* cytochrome P450 family 1 subfamily A2 (CYP1A2, K07409): human CYP1A2
* cytochrome P450 family 2 subfamily C (CYP2C, K07413): human CYP2C19, CYP2C8, CYP2C9, CYP2C18
* cytochrome P450 family 2 subfamily E1 (CYP2E1, K07415): human CYP2E1
* cytochrome P450 family 2 subfamily J (CYP2J, K07418): human CYP2J2
* cytochrome P450 family 3 subfamily A (CYP3A, K07424): human CYP3A7, CYP3A4, CYP3A5, CYP3A43
* cytochrome P450 family 3 subfamily A4 (CYP3A4, K17689): human CYP3A4
* cytochrome P450 family 2 subfamily C8 (CYP2C8, K17718): human CYP2C8
* cytochrome P450 family 2 subfamily C9 (CYP2C9, K17719): human CYP2C9
* cytochrome P450 family 2 subfamily C19 (CYP2C19, K17721): human CYP2C19

## Comment
* CYP1A2, CYP2C2/8/9/19, CYP2J2/3/5/9, CYP2E1, CYP3A4
